Form of dietary selenium affects mRNA encoding cholesterol biosynthesis and immune response elements in the early luteal phase bovine corpus luteum
Form of dietary selenium affects mRNA encoding cholesterol biosynthesis and immune response elements in the early luteal phase bovine corpus luteum. Benjamin R Crites, et al. J Anim Sci. 2022 Jul;100(7):skac135. PMC9246653, F5

Overlapping canonical pathways associated with cholesterol biosynthesis and inflammatory responses from the bioinformatic analysis (Ingenuity Pathway Analysis).
